# RFXANK (regulatory factor X associated ankyrin containing protein)

Organism: Homo sapiens
Source: OmniPath curated transcription factor targets

Targets, with the resources that list them (15):
- HLA-DMA (major histocompatibility complex, class II, DM alpha): CollecTRI, TRRUST; PMID 11258423
- HLA-DMB (major histocompatibility complex, class II, DM beta): CollecTRI, TRRUST; PMID 11258423
- HLA-DOA (major histocompatibility complex, class II, DO alpha): CollecTRI, TRRUST; PMID 11258423
- HLA-DOB (major histocompatibility complex, class II, DO beta): CollecTRI, ExTRI, NTNU.Curated, TRRUST; PMID 11258423, 12938212
- HLA-DPA1 (major histocompatibility complex, class II, DP alpha 1): CollecTRI, TRRUST; PMID 11258423
- HLA-DPB1 (major histocompatibility complex, class II, DP beta 1): CollecTRI, TRRUST; PMID 11258423
- HLA-DQA1 (major histocompatibility complex, class II, DQ alpha 1): CollecTRI, TRRUST; PMID 11258423
- HLA-DQA2 (major histocompatibility complex, class II, DQ alpha 2): CollecTRI, TRRUST; PMID 11258423
- HLA-DQB1 (major histocompatibility complex, class II, DQ beta 1): CollecTRI, TRRUST; PMID 11258423
- HLA-DQB2 (major histocompatibility complex, class II, DQ beta 2): CollecTRI, TRRUST; PMID 11258423
- HLA-DRA (major histocompatibility complex, class II, DR alpha): CollecTRI, TRRUST; PMID 11258423
- HLA-DRB1 (major histocompatibility complex, class II, DR beta 1): CollecTRI, TRRUST; PMID 11258423
- HLA-DRB3 (major histocompatibility complex, class II, DR beta 3): CollecTRI, TRRUST; PMID 11258423
- HLA-DRB4 (major histocompatibility complex, class II, DR beta 4): CollecTRI, TRRUST; PMID 11258423
- HLA-DRB5 (major histocompatibility complex, class II, DR beta 5): CollecTRI, TRRUST; PMID 11258423
